Reaction: S-(2E,6E)-farnesyl-L-cysteine oxidase
KEGG reaction R09562

[Equation]
Farnesylcysteine + Oxygen + H2O <=> 2-trans,6-trans-Farnesal + L-Cysteine + Hydrogen peroxide

[Compounds]
  H2O (C00001, H2O)
  Oxygen (C00007, O2)
  Hydrogen peroxide (C00027, H2O2)
  L-Cysteine (C00097, C3H7NO2S)
  2-trans,6-trans-Farnesal (C03461, C15H24O)
  Farnesylcysteine (C19691, C18H31NO2S)

[Substrate-product pairs]
  L-Cysteine / Farnesylcysteine (RC00069)
  2-trans,6-trans-Farnesal / Farnesylcysteine (RC02012)
  Oxygen / Hydrogen peroxide (RC02755)

[Pathways]
  Terpenoid backbone biosynthesis (map00900)
  Biosynthesis of secondary metabolites (map01110)

[Enzymes]
  4.4.1.19 phosphosulfolactate synthase (EC 1.8.3.5)
  farnesylcysteine lyase (EC 1.8.3.6)

[Orthologs]
  prenylcysteine oxidase / farnesylcysteine lyase (PCYOX1, FCLY, K05906): human PCYOX1; Arabidopsis FCLY

[Cross-references]
  RHEA: 30234
